Organism: Idiomarina loihiensis (strain ATCC BAA-735 / DSM 15497 / L2-TR)

Sub-pathway: AMP from IMP
Step 1 of 2: Adenylosuccinate synthetase, gene purA (IL0337), UniProt Q5QW95, EC 6.3.4.4
  IMP + L-aspartate + GTP = N(6)-(1,2-dicarboxyethyl)-AMP + GDP + phosphate + 2 H(+) [RHEA:15753]
  Cofactors: Mg(2+)
  Location: Cytoplasm
  Evidence for the pathway: by sequence model

Pathway: AMP biosynthesis via de novo pathway (purine metabolism) in Idiomarina loihiensis (strain ATCC BAA-735 / DSM 15497 / L2-TR).
